Compound: 5-Oxoproline
KEGG compound C01879
Also called: Pidolic acid; Pyroglutamic acid; 5-Pyrrolidone-2-carboxylic acid; Pyroglutamate; 5-Oxo-L-proline; L-Pyroglutamic acid; L-5-Pyrrolidone-2-carboxylic acid

[Properties]
  Formula: C5H7NO3
  Exact mass: 129.0426
  Mol weight: 129.11

[Reactions]
  ATP + 5-Oxoproline + 2 H2O <=> ADP + Orthophosphate + L-Glutamate (R00251, EC 3.5.2.9)
  gamma-L-Glutamyl-L-cysteine <=> 5-Oxoproline + L-Cysteine (R02743, EC 4.3.2.9)
  (5-L-Glutamyl)-L-amino acid <=> 5-Oxoproline + L-Amino acid (R03749, EC 4.3.2.9)
  gamma-L-Glutamyl-butirosin B <=> Butirosin B + 5-Oxoproline (R08910, EC 4.3.2.6)
  Glutathione <=> Cys-Gly + 5-Oxoproline (R11861, EC 4.3.2.7)
  epsilon-(gamma-L-Glutamyl)-L-lysine <=> L-Lysine + 5-Oxoproline (R11862, EC 4.3.2.8)

[Pathways]
  Glutathione metabolism (map00480)
  Metabolic pathways (map01100)
  Cornified envelope formation (map04382)

[Networks]
  Glutathione biosynthesis (nt06026)

[Classification]
  Compounds with biological roles > Peptides > Amino acids > Other amino acids

[Cross-references]
  CAS: 98-79-3
  PubChem: 4992
  ChEBI: 18183
  KNApSAcK: C00007403
  PDB-CCD: PCA[PDBj]
  J-GLOBAL: J4.959J
